# CD94-NKG2E natural killer receptor complex
Organism: Homo sapiens
Complex Portal accession: CPX-5903
Also called: KLRC3-KLRD1 compex
Assembly: Heterodimer

C-type lectin inhibitory receptor present on natural killer (NK) cells and a subset of T cells. Binds the HLA-E class I histocompatibility antigen molecule,specifically the peptide-bound HLA-E-B2M heterotrimeric complex potentially resulting in activation of signaling processes and the activation of NK cell-mediated cytolysis.

Properties: Form an asymmetric dimer interface in which the invariant KLRD1 chain plays a more dominant role in interacting with HLA-E in comparison to the variable NKG2E chain.

Gene Ontology: MHC class Ib protein binding, via antigen binding groove (GO:0023030); MHC class Ib receptor activity (GO:0032394); regulation of natural killer cell activation (GO:0032814); receptor complex (GO:0043235); plasma membrane (GO:0005886)

Components:
- KLRC3 (NKG2-E type II integral membrane protein, UniProt Q07444), 1 copy
- KLRD1 (Natural killer cells antigen CD94, UniProt Q13241), 1 copy

Ligands: HLA-E (P13747)
Evidence: biological system reconstruction evidence based on paralogy evidence used in manual assertion (ECO:0005546)
References: PMID 18448674